Target: PSMD9
Organism: Homo sapiens
Identifier: O00233
Protein name: 26S proteasome non-ATPase regulatory subunit 9

Regulation collected from pathway and interaction resources:
1. Signalling regulators without a cited paper, each activates PSMD9: CDK2, NEDD8, PSMB6, UBB [Cui2007, Wang]; ELAVL1 [Wang]
2. Signalling regulators without a cited paper, each inhibits PSMD9: SNCA [Wang]
3. HIF1A (Hypoxia-inducible factor 1-alpha) regulates transcription of PSMD9 [HTRIdb; PMID 19828020]
4. Small molecules without a cited paper, each acts on PSMD9: 11556711, 387447 [CancerDrugsDB]
5. Binding partners, no direction known: CSH1 [IntAct, LMPID; PMID 25009770]; HNRNPA1 [BioGRID, HINT, IntAct, LMPID, Lit-BM-17; PMID 31287951, 24720748, 25009770]; PSMC3 [HINT, HuRI, IntAct, SPIKE, Wang; PMID 19490896, 33961781, 35271311, 25416956, 31515488, 32296183, 16713569]; PSMC4 [HINT, Wang; PMID 33961781, 35271311]; PSMC5 [HINT, Wang; PMID 33961781, 35271311]; PSMC6 [HINT, HPRD, HuRI, IntAct, SPIKE, Wang; PMID 19490896, 33961781, 35271311, 16189514, 21516116, 25416956, 31515488, 32296183]; PSMD1 [HINT, Wang; PMID 33961781, 35271311]; PSMD12 [HINT, Wang; PMID 33961781, 35271311]; PSMD3 [HINT, Wang; PMID 33961781, 35271311]; PSMD6 [HINT, Wang; PMID 33961781, 35271311]; SKP2 [Cui2007, Wang]; TCF3 [HPRD, LMPID; PMID 10567574, 25009770]

Intercellular roles and location: intracellular